GATA4 (Homo sapiens): relations recorded in Comparative Toxicogenomics Database
Pathway Commons computed the links between genes from records about chemicals. Many just mean that two genes share a chemical or a treatment in the cited papers.

GATA4 controls expression of CHRNA7 [PMID 24089524]; EDN1.
GATA4 has its expression controlled by NOG [PMID 27188386].
GATA4 has its state changed by CXCL8 [PMID 25435355, 28238931]; CYP2A6 [PMID 24089524]; HSPA1A [PMID 25435355, 31730894].
GATA4 is affected by 6-propyl-2-thiouracil [PMID 36942326]; Arsenic [PMID 25304211]; Arsenic Trioxide [PMID 31734849]; Glyphosate [PMID 17984146]; N(alpha)-methyl-L-tryptophan [PMID 31054353]; Nicotine [PMID 24089524]; aflatoxin B1 [PMID 27153756, 30157460]; all-trans-retinoic acid [PMID 16423341, 23284745, 31600526, 34742744]; arsenite(3-) [PMID 23974009]; benzo[a]pyrene [PMID 25435355, 27901495, 32234424]; bisphenol A [PMID 20064783, 22718145, 31566189, 31601247]; cadmium atom [PMID 36321828]; carbamazepine [PMID 24752500]; crocidolite asbestos [PMID 17331233]; dexamethasone [PMID 34742744]; diclofenac [PMID 24752500]; dicrotophos [PMID 28302478]; dimethyl sulfoxide [PMID 22105179]; dorsomorphin [PMID 27188386]; doxorubicin [PMID 17974986, 18321777, 29803840, 35979984]; fonofos [PMID 22847954]; fulvestrant [PMID 31601247]; malathion [PMID 37047231]; methylmercury chloride [PMID 28001369, 34328791]; monocrotaline [PMID 36942326].
GATA4 is affected by panobinostat [PMID 26272509, 27188386]; parathion [PMID 22847954]; permethrin [PMID 37047231]; phenylephrine; ribavirin [PMID 32112805]; sodium arsenite [PMID 19615344, 25879800, 28589171, 35314868]; terbufos [PMID 22847954]; tributylstannane [PMID 31129395, 36319700]; triclosan [PMID 30510588]; tris(2-butoxyethyl) phosphate [PMID 29024780]; valproic acid [PMID 15901671, 28853863, 29154799, 29201983, 34742744].
GATA4 is in a complex with CHRNA7; GATA6; SP1.